L-lactaldehyde degradation (anaerobic)

Organisms with evidence: Escherichia coli K-12 substr. MG1655, Salmonella enterica enterica serovar Typhimurium str. LT2
Source: MetaCyc

Steps:
1. (S)-lactaldehyde + NADH + H+ <=> (S)-propane-1,2-diol + NAD+ (EC 1.1.1.77; LACTALDREDUCT-RXN)
   enzyme: L-lactaldehyde reductase [Salmonella enterica], encoded by rhaZ (Q8ZKS2)
   enzyme: L-1,2-propanediol oxidoreductase [Escherichia coli], encoded by fucO (b2799); cofactors: Fe2+; inhibited by pyridine 3-aldehyde adenine dinucleotide, Zn2+, 3-acetyl pyridine adenine dinucleotide, (S)-propane-1,2-diol; located in cytosol

Genes (2): rhaZ, fucO

Identifier: PWY0-1315
Pathway class: Lactaldehyde Degradation
Part of: superpathway of fucose and rhamnose degradation
Linked pathways: (S)-lactaldehyde -> L-rhamnose degradation I -> L-fucose degradation I
Expected taxonomic range: Bacteria
References: PMID 6421801, 18848625, 24391637, 2644239

Summary:
(S)-lactaldehyde is one of two products resulting from degradation of the two methylpentoses L-fucose and L-rhamnose, which are metabolized by an analogous series of reactions.

Anaerobically, (S)-lactaldehyde is converted into (S)-propane-1,2-diol by a reversible reaction catalyzed by EC 1.1.1.77, lactaldehyde reductase. Escherichia coli excretes L-1,2-propanediol into the medium, possibly by facilitated diffusion [PMID 2644239].

Currently two unrelated genes are known to encode such enzymes in different organisms. In Escherichia coli the enzyme is encoded by fucO gene [PMID 6421801] (known as rhaO in other organisms [PMID 18848625]), in Salmonella enterica enterica serovar Typhimurium str. LT2 it is encoded by the rhaZ gene [PMID 24391637].
